EC 2.7.1.28: triokinase

Other names: triose kinase
Class: Transferases (EC 2.-.-.-) > Transferring phosphorus-containing groups (EC 2.7.-.-) > Phosphotransferases with an alcohol group as acceptor (EC 2.7.1.-)
Reaction catalysed:
- D-glyceraldehyde + ATP = D-glyceraldehyde 3-phosphate + ADP + H(+)
Rhea reactions: D-glyceraldehyde + ATP = D-glyceraldehyde 3-phosphate + ADP + H(+) (RHEA:13941)
Cofactors recorded on its proteins: Mg(2+) (5), Mn(2+) (5), Co(2+) (5)
Pathways recorded on its proteins:
- Polyol metabolism; glycerol fermentation; glycerone phosphate from glycerol (oxidative route) (6)

Swiss-Prot proteins (12 in 10 organisms):
- Bos taurus (Bovine): TKFC (Q58DK4)
- Dictyostelium discoideum (Social amoeba): dhak (Q55EE0)
- Homo sapiens (Human): TKFC (Q3LXA3)
- Komagataella pastoris (Yeast) (Pichia pastoris): DAK (O74192)
- Mus musculus (Mouse): Tkfc (Q8VC30)
- Pichia angusta (Yeast) (Hansenula polymorpha): DAK (O60017)
- Rattus norvegicus (Rat): Tkfc (Q4KLZ6)
- Saccharomyces cerevisiae (strain ATCC 204508 / S288c) (Baker's yeast): DAK1 (P54838), DAK2 (P43550)
- Schizosaccharomyces pombe (strain 972 / ATCC 24843) (Fission yeast): dak1 (O13902), dak2 (O74215)
- Sus scrofa (Pig): TKFC (F1RKQ4)
